Reaction catalysed:
- Fe(3+)(out) + ATP + H2O = Fe(3+)(in) + ADP + phosphate + H(+)
Rhea reactions: Fe(3+)(out) + ATP + H2O = Fe(3+)(in) + ADP + phosphate + H(+) (RHEA:12332)

Swiss-Prot proteins (41 in 36 organisms):
- Actinobacillus pleuropneumoniae (Haemophilus pleuropneumoniae): fbpC (Q57293)
- Agrobacterium fabrum (strain C58 / ATCC 33970) (Agrobacterium tumefaciens (strain C58)): fbpC (Q8U6M1)
- Brucella abortus (strain 2308): fbpC (Q2YKX3)
- Brucella abortus biovar 1 (strain 9-941): fbpC (Q578K3)
- Brucella melitensis biotype 1 (strain ATCC 23456 / CCUG 17765 / NCTC 10094 / 16M): fbpC (Q8YCG3)
- Brucella suis biovar 1 (strain 1330): fbpC (Q8FVV5)
- Escherichia coli (strain K12): fbpC (P37009)
- Escherichia coli O157:H7: fbpC (Q7AH43)
- Fusobacterium nucleatum subsp. nucleatum (strain ATCC 25586 / DSM 15643 / BCRC 10681 / CIP 101130 / JCM 8532 / KCTC 2640 / LMG 13131 / VPI 4355): fbpC (Q8RGC8)
- Haemophilus influenzae (strain 86-028NP): fbpC (Q4QP85)
- Haemophilus influenzae (strain ATCC 51907 / DSM 11121 / KW20 / Rd): fbpC1 (P44531), fbpC2 (P44513)
- Histophilus somni (strain 129Pt) (Haemophilus somnus): fbpC (Q0I2Z4)
- Mannheimia succiniciproducens (strain KCTC 0769BP / MBEL55E): fbpC (Q65S66)
- Mesorhizobium japonicum (strain LMG 29417 / CECT 9101 / MAFF 303099) (Mesorhizobium loti (strain MAFF 303099)): fbpC (Q98G43)
- Neisseria gonorrhoeae: fbpC (Q50966)
- Neisseria gonorrhoeae (strain ATCC 700825 / FA 1090): fbpC (Q5FA19)
- Neisseria meningitidis serogroup A / serotype 4A (strain DSM 15465 / Z2491): fbpC (Q9JVH1)
- Neisseria meningitidis serogroup B (strain ATCC BAA-335 / MC58): fbpC (Q4W575)
- Pasteurella multocida (strain Pm70): fbpC (Q9CM80)
- Pectobacterium atrosepticum (strain SCRI 1043 / ATCC BAA-672) (Erwinia carotovora subsp. atroseptica): fbpC1 (Q6D734), fbpC2 (Q6D2F6)
- Photobacterium profundum (strain SS9): fbpC (Q6LKD4)
- Photorhabdus laumondii subsp. laumondii (strain DSM 15139 / CIP 105565 / TT01) (Photorhabdus luminescens subsp. laumondii): fbpC (Q7N8B9)
- Pseudomonas fluorescens (strain ATCC BAA-477 / NRRL B-23932 / Pf-5): fbpC (Q4KC87)
- Pseudomonas fluorescens (strain Pf0-1): fbpC (Q3KCC5)
- Rhizobium etli (strain ATCC 51251 / DSM 11541 / JCM 21823 / NBRC 15573 / CFN 42): fbpC (Q2K8C8)
- Rhizobium meliloti (strain 1021) (Ensifer meliloti) (Sinorhizobium meliloti): fbpC1 (Q92WJ0), fbpC2 (Q92UV5)
- Rhodococcus jostii (strain RHA1): fbpC1 (Q0SBZ1), fbpC2 (Q0S0Z3), fbpC3 (Q0RYP7)
- Serratia marcescens: fbpC (P21410)
- Streptomyces avermitilis (strain ATCC 31267 / DSM 46492 / JCM 5070 / NBRC 14893 / NCIMB 12804 / NRRL 8165 / MA-4680): fbpC (Q82JY6)
- Streptomyces coelicolor (strain ATCC BAA-471 / A3(2) / M145): fbpC (O86751)
- Vibrio cholerae serotype O1 (strain ATCC 39315 / El Tor Inaba N16961): fbpC (Q9KLQ5)
- Yersinia enterocolitica: fbpC (Q56927)
- Yersinia pestis: fbpC (Q8ZCM2)
- Yersinia pestis bv. Antiqua (strain Antiqua): fbpC (Q1C607)
- Yersinia pestis bv. Antiqua (strain Nepal516): fbpC (Q1CJS9)
- Yersinia pseudotuberculosis serotype I (strain IP32953): fbpC (Q668Q3)

This is EC 7.2.2.7, ABC-type Fe(3+) transporter.
Other names: Fe(3+)-transporting ATPase
Class: Translocases (EC 7.-.-.-) > Catalysing the translocation of inorganic cations (EC 7.2.-.-) > Linked to the hydrolysis of a nucleoside triphosphate (EC 7.2.2.-)
Comments:
- ATP-binding cassette (ABC) type transporter, characterized by the presence of two similar ATP-binding domains.
- A bacterial enzyme that interacts with a periplasmic iron-binding protein to imports Fe(3+) ions into the cytoplasm.
- Formerly EC 3.6.3.30.
